Relations of Homo sapiens CAD in PhosphoSitePlus, through Pathway Commons

CAD has its phosphorylation controlled by MAPK1 [PMID 14991569, 15890648, 17206380, 25472841, 25814448, 31391321 and 1 more]; MAPK3 [PMID 14991569, 15890648, 17206380, 25472841, 25814448, 31391321 and 1 more]; PRKACA [PMID 1359877, 14991569, 16964243, 17081983, 17206380, 18452278 and 61 more]; RPS6KB1 [PMID 1359877, 14991569, 16964243, 17081983, 18452278, 18669648 and 60 more].